Signalling family: SLIT signalling
Organism: Mus musculus
Source: CellChatDB v2

Ligand -> receptor pairs (+ joins subunits):
Slit1 -> Robo1 (secreted signaling; PMID 10102268)
Slit2 -> Robo1 (secreted signaling; PMID 10102268)
Slit2 -> Robo2 (secreted signaling; PMID 10102268)

Ligand-side genes: Slit1 (Slit homolog 1 protein); Slit2 (Slit homolog 2 protein)
Receptor genes: Robo1 (Roundabout homolog 1); Robo2 (Roundabout homolog 2)